# TG
Type: protein
Organism: Homo sapiens
Identifier: P01266
Protein name: Thyroglobulin

Curated causal relations that act on it:
TPO (Thyroid peroxidase) up-regulates the activity of TG by catalytic activity.
  Evidence (PMID 23349248; Homo sapiens): After transport through the apical membrane, I− is covalently bound to the tyrosyl residues of Tg by thyroid peroxidase (TPO).

APEX1 (DNA repair nuclease/redox regulator APEX1) increases the expression of TG by transcriptional regulation.
  Evidence (PMID 9813166): In co-transfection experiments, Ref-1 increases the Pax-8 activating effect on thyroglobulin promoter.

PAX8 (Paired box protein Pax-8) increases the expression of TG by transcriptional regulation.
  Evidence (PMID 11786384; Homo sapiens): The transcription factor Pax8 plays an important role in the expression of the differentiated phenotype of thyroid follicular cells. It has recently been shown that Pax8 is necessary for thyroglobulin (Tg) gene expression.